Reactions recorded in HMDB (Homo sapiens)

5-methoxy-8,17-dioxatetracyclo[8.7.0.0²,⁷.0¹¹,¹⁶]heptadeca-2(7),3,5,11(16),12,14-hexaene-13,14-diol = 3,4,5-trihydroxy-6-({13-hydroxy-5-methoxy-8,17-dioxatetracyclo[8.7.0.0²,⁷.0¹¹,¹⁶]heptadeca-2(7),3,5,11,13,15-hexaen-14-yl}oxy)oxane-2-carboxylic acid
1-{3-[2-(4-hydroxyphenyl)ethyl]oxiran-2-yl}-3-phenylpropan-1-one = 2-amino-4-({1-[(carboxymethyl)-C-hydroxycarbonimidoyl]-2-{[3-hydroxy-1-(4-hydroxyphenyl)-5-oxo-7-phenylheptan-4-yl]sulfanyl}ethyl}-C-hydroxycarbonimidoyl)butanoic acid
1-{3-[2-(4-hydroxyphenyl)ethyl]oxiran-2-yl}-3-phenylpropan-1-one = 2-amino-4-({1-[(carboxymethyl)-C-hydroxycarbonimidoyl]-2-{[4-hydroxy-1-(4-hydroxyphenyl)-5-oxo-7-phenylheptan-3-yl]sulfanyl}ethyl}-C-hydroxycarbonimidoyl)butanoic acid
6-(2,4-dihydroxyphenyl)-2-{4-[(E)-2-(2,4-dihydroxyphenyl)ethenyl]-2,6-dihydroxyphenyl}-4-methylcyclohex-3-ene-1-carboxylic acid = 6-{2-[6-carboxy-5-(2,4-dihydroxyphenyl)-3-methylcyclohex-2-en-1-yl]-5-[(E)-2-(2,4-dihydroxyphenyl)ethenyl]-3-hydroxyphenoxy}-3,4,5-trihydroxyoxane-2-carboxylic acid
6-(2,4-dihydroxyphenyl)-2-{4-[(E)-2-(2,4-dihydroxyphenyl)ethenyl]-2,6-dihydroxyphenyl}-4-methylcyclohex-3-ene-1-carboxylic acid = 6-{4-[(E)-2-{4-[6-carboxy-5-(2,4-dihydroxyphenyl)-3-methylcyclohex-2-en-1-yl]-3,5-dihydroxyphenyl}ethenyl]-3-hydroxyphenoxy}-3,4,5-trihydroxyoxane-2-carboxylic acid
6-(2,4-dihydroxyphenyl)-2-{4-[(E)-2-(2,4-dihydroxyphenyl)ethenyl]-2,6-dihydroxyphenyl}-4-methylcyclohex-3-ene-1-carboxylic acid = 6-{2-[(E)-2-{4-[6-carboxy-5-(2,4-dihydroxyphenyl)-3-methylcyclohex-2-en-1-yl]-3,5-dihydroxyphenyl}ethenyl]-5-hydroxyphenoxy}-3,4,5-trihydroxyoxane-2-carboxylic acid
6-(2,4-dihydroxyphenyl)-2-{4-[(E)-2-(2,4-dihydroxyphenyl)ethenyl]-2,6-dihydroxyphenyl}-4-methylcyclohex-3-ene-1-carboxylic acid = 6-[4-(6-carboxy-5-{4-[(E)-2-(2,4-dihydroxyphenyl)ethenyl]-2,6-dihydroxyphenyl}-3-methylcyclohex-3-en-1-yl)-3-hydroxyphenoxy]-3,4,5-trihydroxyoxane-2-carboxylic acid
6-(2,4-dihydroxyphenyl)-2-{4-[(E)-2-(2,4-dihydroxyphenyl)ethenyl]-2,6-dihydroxyphenyl}-4-methylcyclohex-3-ene-1-carboxylic acid = 6-[2-(6-carboxy-5-{4-[(E)-2-(2,4-dihydroxyphenyl)ethenyl]-2,6-dihydroxyphenyl}-3-methylcyclohex-3-en-1-yl)-5-hydroxyphenoxy]-3,4,5-trihydroxyoxane-2-carboxylic acid
6-(2,4-dihydroxyphenyl)-2-{4-[(E)-2-(2,4-dihydroxyphenyl)ethenyl]-2,6-dihydroxyphenyl}-4-methylcyclohex-3-ene-1-carboxylic acid = 6-[6-(2,4-dihydroxyphenyl)-2-{4-[(E)-2-(2,4-dihydroxyphenyl)ethenyl]-2,6-dihydroxyphenyl}-4-methylcyclohex-3-ene-1-carbonyloxy]-3,4,5-trihydroxyoxane-2-carboxylic acid
2-[6-(2,4-dihydroxybenzoyl)-5-(2,4-dihydroxyphenyl)-3-(hydroxymethyl)cyclohex-2-en-1-yl]-5-[(E)-2-(2,4-dihydroxyphenyl)ethenyl]benzene-1,3-diol = 6-{2-[6-(2,4-dihydroxybenzoyl)-5-(2,4-dihydroxyphenyl)-3-(hydroxymethyl)cyclohex-2-en-1-yl]-5-[(E)-2-(2,4-dihydroxyphenyl)ethenyl]-3-hydroxyphenoxy}-3,4,5-trihydroxyoxane-2-carboxylic acid
2-[6-(2,4-dihydroxybenzoyl)-5-(2,4-dihydroxyphenyl)-3-(hydroxymethyl)cyclohex-2-en-1-yl]-5-[(E)-2-(2,4-dihydroxyphenyl)ethenyl]benzene-1,3-diol = 6-{4-[(E)-2-{4-[6-(2,4-dihydroxybenzoyl)-5-(2,4-dihydroxyphenyl)-3-(hydroxymethyl)cyclohex-2-en-1-yl]-3,5-dihydroxyphenyl}ethenyl]-3-hydroxyphenoxy}-3,4,5-trihydroxyoxane-2-carboxylic acid
2-[6-(2,4-dihydroxybenzoyl)-5-(2,4-dihydroxyphenyl)-3-(hydroxymethyl)cyclohex-2-en-1-yl]-5-[(E)-2-(2,4-dihydroxyphenyl)ethenyl]benzene-1,3-diol = 6-{2-[(E)-2-{4-[6-(2,4-dihydroxybenzoyl)-5-(2,4-dihydroxyphenyl)-3-(hydroxymethyl)cyclohex-2-en-1-yl]-3,5-dihydroxyphenyl}ethenyl]-5-hydroxyphenoxy}-3,4,5-trihydroxyoxane-2-carboxylic acid
2-[6-(2,4-dihydroxybenzoyl)-5-(2,4-dihydroxyphenyl)-3-(hydroxymethyl)cyclohex-2-en-1-yl]-5-[(E)-2-(2,4-dihydroxyphenyl)ethenyl]benzene-1,3-diol = 6-{4-[6-(2,4-dihydroxyphenyl)-2-{4-[(E)-2-(2,4-dihydroxyphenyl)ethenyl]-2,6-dihydroxyphenyl}-4-(hydroxymethyl)cyclohex-3-ene-1-carbonyl]-3-hydroxyphenoxy}-3,4,5-trihydroxyoxane-2-carboxylic acid
2-[6-(2,4-dihydroxybenzoyl)-5-(2,4-dihydroxyphenyl)-3-(hydroxymethyl)cyclohex-2-en-1-yl]-5-[(E)-2-(2,4-dihydroxyphenyl)ethenyl]benzene-1,3-diol = 6-{2-[6-(2,4-dihydroxyphenyl)-2-{4-[(E)-2-(2,4-dihydroxyphenyl)ethenyl]-2,6-dihydroxyphenyl}-4-(hydroxymethyl)cyclohex-3-ene-1-carbonyl]-5-hydroxyphenoxy}-3,4,5-trihydroxyoxane-2-carboxylic acid
2-[6-(2,4-dihydroxybenzoyl)-5-(2,4-dihydroxyphenyl)-3-(hydroxymethyl)cyclohex-2-en-1-yl]-5-[(E)-2-(2,4-dihydroxyphenyl)ethenyl]benzene-1,3-diol = 6-{4-[6-(2,4-dihydroxybenzoyl)-5-{4-[(E)-2-(2,4-dihydroxyphenyl)ethenyl]-2,6-dihydroxyphenyl}-3-(hydroxymethyl)cyclohex-3-en-1-yl]-3-hydroxyphenoxy}-3,4,5-trihydroxyoxane-2-carboxylic acid
2-[6-(2,4-dihydroxybenzoyl)-5-(2,4-dihydroxyphenyl)-3-(hydroxymethyl)cyclohex-2-en-1-yl]-5-[(E)-2-(2,4-dihydroxyphenyl)ethenyl]benzene-1,3-diol = 6-{2-[6-(2,4-dihydroxybenzoyl)-5-{4-[(E)-2-(2,4-dihydroxyphenyl)ethenyl]-2,6-dihydroxyphenyl}-3-(hydroxymethyl)cyclohex-3-en-1-yl]-5-hydroxyphenoxy}-3,4,5-trihydroxyoxane-2-carboxylic acid
2-[6-(2,4-dihydroxybenzoyl)-5-(2,4-dihydroxyphenyl)-3-(hydroxymethyl)cyclohex-2-en-1-yl]-5-[(E)-2-(2,4-dihydroxyphenyl)ethenyl]benzene-1,3-diol = {[4-(2,4-dihydroxybenzoyl)-5-(2,4-dihydroxyphenyl)-3-{4-[(E)-2-(2,4-dihydroxyphenyl)ethenyl]-2,6-dihydroxyphenyl}cyclohex-1-en-1-yl]methoxy}sulfonic acid
2-[6-(2,4-dihydroxybenzoyl)-5-(2,4-dihydroxyphenyl)-4-hydroxy-3-methylcyclohex-2-en-1-yl]-5-[(E)-2-(2,4-dihydroxyphenyl)ethenyl]benzene-1,3-diol = 6-{2-[6-(2,4-dihydroxybenzoyl)-5-(2,4-dihydroxyphenyl)-4-hydroxy-3-methylcyclohex-2-en-1-yl]-5-[(E)-2-(2,4-dihydroxyphenyl)ethenyl]-3-hydroxyphenoxy}-3,4,5-trihydroxyoxane-2-carboxylic acid
2-[6-(2,4-dihydroxybenzoyl)-5-(2,4-dihydroxyphenyl)-4-hydroxy-3-methylcyclohex-2-en-1-yl]-5-[(E)-2-(2,4-dihydroxyphenyl)ethenyl]benzene-1,3-diol = 6-{4-[(E)-2-{4-[6-(2,4-dihydroxybenzoyl)-5-(2,4-dihydroxyphenyl)-4-hydroxy-3-methylcyclohex-2-en-1-yl]-3,5-dihydroxyphenyl}ethenyl]-3-hydroxyphenoxy}-3,4,5-trihydroxyoxane-2-carboxylic acid
2-[6-(2,4-dihydroxybenzoyl)-5-(2,4-dihydroxyphenyl)-4-hydroxy-3-methylcyclohex-2-en-1-yl]-5-[(E)-2-(2,4-dihydroxyphenyl)ethenyl]benzene-1,3-diol = 6-{2-[(E)-2-{4-[6-(2,4-dihydroxybenzoyl)-5-(2,4-dihydroxyphenyl)-4-hydroxy-3-methylcyclohex-2-en-1-yl]-3,5-dihydroxyphenyl}ethenyl]-5-hydroxyphenoxy}-3,4,5-trihydroxyoxane-2-carboxylic acid
2-[6-(2,4-dihydroxybenzoyl)-5-(2,4-dihydroxyphenyl)-4-hydroxy-3-methylcyclohex-2-en-1-yl]-5-[(E)-2-(2,4-dihydroxyphenyl)ethenyl]benzene-1,3-diol = 6-{4-[6-(2,4-dihydroxyphenyl)-2-{4-[(E)-2-(2,4-dihydroxyphenyl)ethenyl]-2,6-dihydroxyphenyl}-5-hydroxy-4-methylcyclohex-3-ene-1-carbonyl]-3-hydroxyphenoxy}-3,4,5-trihydroxyoxane-2-carboxylic acid
2-[6-(2,4-dihydroxybenzoyl)-5-(2,4-dihydroxyphenyl)-4-hydroxy-3-methylcyclohex-2-en-1-yl]-5-[(E)-2-(2,4-dihydroxyphenyl)ethenyl]benzene-1,3-diol = 6-{2-[6-(2,4-dihydroxyphenyl)-2-{4-[(E)-2-(2,4-dihydroxyphenyl)ethenyl]-2,6-dihydroxyphenyl}-5-hydroxy-4-methylcyclohex-3-ene-1-carbonyl]-5-hydroxyphenoxy}-3,4,5-trihydroxyoxane-2-carboxylic acid
2-[6-(2,4-dihydroxybenzoyl)-5-(2,4-dihydroxyphenyl)-4-hydroxy-3-methylcyclohex-2-en-1-yl]-5-[(E)-2-(2,4-dihydroxyphenyl)ethenyl]benzene-1,3-diol = 6-{4-[6-(2,4-dihydroxybenzoyl)-5-{4-[(E)-2-(2,4-dihydroxyphenyl)ethenyl]-2,6-dihydroxyphenyl}-2-hydroxy-3-methylcyclohex-3-en-1-yl]-3-hydroxyphenoxy}-3,4,5-trihydroxyoxane-2-carboxylic acid
2-[6-(2,4-dihydroxybenzoyl)-5-(2,4-dihydroxyphenyl)-4-hydroxy-3-methylcyclohex-2-en-1-yl]-5-[(E)-2-(2,4-dihydroxyphenyl)ethenyl]benzene-1,3-diol = 6-{2-[6-(2,4-dihydroxybenzoyl)-5-{4-[(E)-2-(2,4-dihydroxyphenyl)ethenyl]-2,6-dihydroxyphenyl}-2-hydroxy-3-methylcyclohex-3-en-1-yl]-5-hydroxyphenoxy}-3,4,5-trihydroxyoxane-2-carboxylic acid
2-[6-(2,4-dihydroxybenzoyl)-5-(2,4-dihydroxyphenyl)-4-hydroxy-3-methylcyclohex-2-en-1-yl]-5-[(E)-2-(2,4-dihydroxyphenyl)ethenyl]benzene-1,3-diol = [5-(2,4-dihydroxybenzoyl)-6-(2,4-dihydroxyphenyl)-4-{4-[(E)-2-(2,4-dihydroxyphenyl)ethenyl]-2,6-dihydroxyphenyl}-2-methylcyclohex-2-en-1-yl]oxidanesulfonic acid
2-[6-(2,4-dihydroxybenzoyl)-5-(2,4-dihydroxyphenyl)-5-hydroxy-3-methylcyclohex-2-en-1-yl]-5-[(E)-2-(2,4-dihydroxyphenyl)ethenyl]benzene-1,3-diol = 6-{2-[6-(2,4-dihydroxybenzoyl)-5-(2,4-dihydroxyphenyl)-5-hydroxy-3-methylcyclohex-2-en-1-yl]-5-[(E)-2-(2,4-dihydroxyphenyl)ethenyl]-3-hydroxyphenoxy}-3,4,5-trihydroxyoxane-2-carboxylic acid
2-[6-(2,4-dihydroxybenzoyl)-5-(2,4-dihydroxyphenyl)-5-hydroxy-3-methylcyclohex-2-en-1-yl]-5-[(E)-2-(2,4-dihydroxyphenyl)ethenyl]benzene-1,3-diol = 6-{4-[(E)-2-{4-[6-(2,4-dihydroxybenzoyl)-5-(2,4-dihydroxyphenyl)-5-hydroxy-3-methylcyclohex-2-en-1-yl]-3,5-dihydroxyphenyl}ethenyl]-3-hydroxyphenoxy}-3,4,5-trihydroxyoxane-2-carboxylic acid
2-[6-(2,4-dihydroxybenzoyl)-5-(2,4-dihydroxyphenyl)-5-hydroxy-3-methylcyclohex-2-en-1-yl]-5-[(E)-2-(2,4-dihydroxyphenyl)ethenyl]benzene-1,3-diol = 6-{2-[(E)-2-{4-[6-(2,4-dihydroxybenzoyl)-5-(2,4-dihydroxyphenyl)-5-hydroxy-3-methylcyclohex-2-en-1-yl]-3,5-dihydroxyphenyl}ethenyl]-5-hydroxyphenoxy}-3,4,5-trihydroxyoxane-2-carboxylic acid
2-[6-(2,4-dihydroxybenzoyl)-5-(2,4-dihydroxyphenyl)-5-hydroxy-3-methylcyclohex-2-en-1-yl]-5-[(E)-2-(2,4-dihydroxyphenyl)ethenyl]benzene-1,3-diol = 6-{4-[6-(2,4-dihydroxyphenyl)-2-{4-[(E)-2-(2,4-dihydroxyphenyl)ethenyl]-2,6-dihydroxyphenyl}-6-hydroxy-4-methylcyclohex-3-ene-1-carbonyl]-3-hydroxyphenoxy}-3,4,5-trihydroxyoxane-2-carboxylic acid
2-[6-(2,4-dihydroxybenzoyl)-5-(2,4-dihydroxyphenyl)-5-hydroxy-3-methylcyclohex-2-en-1-yl]-5-[(E)-2-(2,4-dihydroxyphenyl)ethenyl]benzene-1,3-diol = 6-{2-[6-(2,4-dihydroxyphenyl)-2-{4-[(E)-2-(2,4-dihydroxyphenyl)ethenyl]-2,6-dihydroxyphenyl}-6-hydroxy-4-methylcyclohex-3-ene-1-carbonyl]-5-hydroxyphenoxy}-3,4,5-trihydroxyoxane-2-carboxylic acid
2-[6-(2,4-dihydroxybenzoyl)-5-(2,4-dihydroxyphenyl)-5-hydroxy-3-methylcyclohex-2-en-1-yl]-5-[(E)-2-(2,4-dihydroxyphenyl)ethenyl]benzene-1,3-diol = 6-{4-[6-(2,4-dihydroxybenzoyl)-5-{4-[(E)-2-(2,4-dihydroxyphenyl)ethenyl]-2,6-dihydroxyphenyl}-1-hydroxy-3-methylcyclohex-3-en-1-yl]-3-hydroxyphenoxy}-3,4,5-trihydroxyoxane-2-carboxylic acid
2-[6-(2,4-dihydroxybenzoyl)-5-(2,4-dihydroxyphenyl)-5-hydroxy-3-methylcyclohex-2-en-1-yl]-5-[(E)-2-(2,4-dihydroxyphenyl)ethenyl]benzene-1,3-diol = 6-{2-[6-(2,4-dihydroxybenzoyl)-5-{4-[(E)-2-(2,4-dihydroxyphenyl)ethenyl]-2,6-dihydroxyphenyl}-1-hydroxy-3-methylcyclohex-3-en-1-yl]-5-hydroxyphenoxy}-3,4,5-trihydroxyoxane-2-carboxylic acid
2-[6-(2,4-dihydroxybenzoyl)-5-(2,4-dihydroxyphenyl)-3-methylcyclohex-2-en-1-yl]-5-[3-(2,4-dihydroxyphenyl)oxiran-2-yl]benzene-1,3-diol = 6-{2-[6-(2,4-dihydroxybenzoyl)-5-(2,4-dihydroxyphenyl)-3-methylcyclohex-2-en-1-yl]-5-[3-(2,4-dihydroxyphenyl)oxiran-2-yl]-3-hydroxyphenoxy}-3,4,5-trihydroxyoxane-2-carboxylic acid
2-[6-(2,4-dihydroxybenzoyl)-5-(2,4-dihydroxyphenyl)-3-methylcyclohex-2-en-1-yl]-5-[3-(2,4-dihydroxyphenyl)oxiran-2-yl]benzene-1,3-diol = 6-[4-(3-{4-[6-(2,4-dihydroxybenzoyl)-5-(2,4-dihydroxyphenyl)-3-methylcyclohex-2-en-1-yl]-3,5-dihydroxyphenyl}oxiran-2-yl)-3-hydroxyphenoxy]-3,4,5-trihydroxyoxane-2-carboxylic acid
2-[6-(2,4-dihydroxybenzoyl)-5-(2,4-dihydroxyphenyl)-3-methylcyclohex-2-en-1-yl]-5-[3-(2,4-dihydroxyphenyl)oxiran-2-yl]benzene-1,3-diol = 6-[2-(3-{4-[6-(2,4-dihydroxybenzoyl)-5-(2,4-dihydroxyphenyl)-3-methylcyclohex-2-en-1-yl]-3,5-dihydroxyphenyl}oxiran-2-yl)-5-hydroxyphenoxy]-3,4,5-trihydroxyoxane-2-carboxylic acid
2-[6-(2,4-dihydroxybenzoyl)-5-(2,4-dihydroxyphenyl)-3-methylcyclohex-2-en-1-yl]-5-[3-(2,4-dihydroxyphenyl)oxiran-2-yl]benzene-1,3-diol = 6-{4-[6-(2,4-dihydroxyphenyl)-2-{4-[3-(2,4-dihydroxyphenyl)oxiran-2-yl]-2,6-dihydroxyphenyl}-4-methylcyclohex-3-ene-1-carbonyl]-3-hydroxyphenoxy}-3,4,5-trihydroxyoxane-2-carboxylic acid
2-[6-(2,4-dihydroxybenzoyl)-5-(2,4-dihydroxyphenyl)-3-methylcyclohex-2-en-1-yl]-5-[3-(2,4-dihydroxyphenyl)oxiran-2-yl]benzene-1,3-diol = 6-{2-[6-(2,4-dihydroxyphenyl)-2-{4-[3-(2,4-dihydroxyphenyl)oxiran-2-yl]-2,6-dihydroxyphenyl}-4-methylcyclohex-3-ene-1-carbonyl]-5-hydroxyphenoxy}-3,4,5-trihydroxyoxane-2-carboxylic acid
2-[6-(2,4-dihydroxybenzoyl)-5-(2,4-dihydroxyphenyl)-3-methylcyclohex-2-en-1-yl]-5-[3-(2,4-dihydroxyphenyl)oxiran-2-yl]benzene-1,3-diol = 6-{4-[6-(2,4-dihydroxybenzoyl)-5-{4-[3-(2,4-dihydroxyphenyl)oxiran-2-yl]-2,6-dihydroxyphenyl}-3-methylcyclohex-3-en-1-yl]-3-hydroxyphenoxy}-3,4,5-trihydroxyoxane-2-carboxylic acid
2-[6-(2,4-dihydroxybenzoyl)-5-(2,4-dihydroxyphenyl)-3-methylcyclohex-2-en-1-yl]-5-[3-(2,4-dihydroxyphenyl)oxiran-2-yl]benzene-1,3-diol = 6-{2-[6-(2,4-dihydroxybenzoyl)-5-{4-[3-(2,4-dihydroxyphenyl)oxiran-2-yl]-2,6-dihydroxyphenyl}-3-methylcyclohex-3-en-1-yl]-5-hydroxyphenoxy}-3,4,5-trihydroxyoxane-2-carboxylic acid
2-[6-(2,4-dihydroxybenzoyl)-5-(2,4-dihydroxyphenyl)-3-methylcyclohex-2-en-1-yl]-5-[3-(2,4-dihydroxyphenyl)oxiran-2-yl]benzene-1,3-diol = 2-amino-4-({1-[(carboxymethyl)-C-hydroxycarbonimidoyl]-2-[(2-{4-[6-(2,4-dihydroxybenzoyl)-5-(2,4-dihydroxyphenyl)-3-methylcyclohex-2-en-1-yl]-3,5-dihydroxyphenyl}-1-(2,4-dihydroxyphenyl)-2-hydroxyethyl)sulfanyl]ethyl}-C-hydroxycarbonimidoyl)butanoic acid
2-[6-(2,4-dihydroxybenzoyl)-5-(2,4-dihydroxyphenyl)-3-methylcyclohex-2-en-1-yl]-5-[3-(2,4-dihydroxyphenyl)oxiran-2-yl]benzene-1,3-diol = 2-amino-4-({1-[(carboxymethyl)-C-hydroxycarbonimidoyl]-2-[(1-{4-[6-(2,4-dihydroxybenzoyl)-5-(2,4-dihydroxyphenyl)-3-methylcyclohex-2-en-1-yl]-3,5-dihydroxyphenyl}-2-(2,4-dihydroxyphenyl)-2-hydroxyethyl)sulfanyl]ethyl}-C-hydroxycarbonimidoyl)butanoic acid
2-[3-(2,4-dihydroxybenzoyl)-4-(2,4-dihydroxyphenyl)-6-methyl-7-oxabicyclo[4.1.0]heptan-2-yl]-5-[(E)-2-(2,4-dihydroxyphenyl)ethenyl]benzene-1,3-diol = 6-{2-[3-(2,4-dihydroxybenzoyl)-4-(2,4-dihydroxyphenyl)-6-methyl-7-oxabicyclo[4.1.0]heptan-2-yl]-5-[(E)-2-(2,4-dihydroxyphenyl)ethenyl]-3-hydroxyphenoxy}-3,4,5-trihydroxyoxane-2-carboxylic acid
2-[3-(2,4-dihydroxybenzoyl)-4-(2,4-dihydroxyphenyl)-6-methyl-7-oxabicyclo[4.1.0]heptan-2-yl]-5-[(E)-2-(2,4-dihydroxyphenyl)ethenyl]benzene-1,3-diol = 6-{4-[(E)-2-{4-[3-(2,4-dihydroxybenzoyl)-4-(2,4-dihydroxyphenyl)-6-methyl-7-oxabicyclo[4.1.0]heptan-2-yl]-3,5-dihydroxyphenyl}ethenyl]-3-hydroxyphenoxy}-3,4,5-trihydroxyoxane-2-carboxylic acid
2-[3-(2,4-dihydroxybenzoyl)-4-(2,4-dihydroxyphenyl)-6-methyl-7-oxabicyclo[4.1.0]heptan-2-yl]-5-[(E)-2-(2,4-dihydroxyphenyl)ethenyl]benzene-1,3-diol = 6-{2-[(E)-2-{4-[3-(2,4-dihydroxybenzoyl)-4-(2,4-dihydroxyphenyl)-6-methyl-7-oxabicyclo[4.1.0]heptan-2-yl]-3,5-dihydroxyphenyl}ethenyl]-5-hydroxyphenoxy}-3,4,5-trihydroxyoxane-2-carboxylic acid
2-[3-(2,4-dihydroxybenzoyl)-4-(2,4-dihydroxyphenyl)-6-methyl-7-oxabicyclo[4.1.0]heptan-2-yl]-5-[(E)-2-(2,4-dihydroxyphenyl)ethenyl]benzene-1,3-diol = 6-{4-[4-(2,4-dihydroxyphenyl)-2-{4-[(E)-2-(2,4-dihydroxyphenyl)ethenyl]-2,6-dihydroxyphenyl}-6-methyl-7-oxabicyclo[4.1.0]heptane-3-carbonyl]-3-hydroxyphenoxy}-3,4,5-trihydroxyoxane-2-carboxylic acid
2-[3-(2,4-dihydroxybenzoyl)-4-(2,4-dihydroxyphenyl)-6-methyl-7-oxabicyclo[4.1.0]heptan-2-yl]-5-[(E)-2-(2,4-dihydroxyphenyl)ethenyl]benzene-1,3-diol = 6-{2-[4-(2,4-dihydroxyphenyl)-2-{4-[(E)-2-(2,4-dihydroxyphenyl)ethenyl]-2,6-dihydroxyphenyl}-6-methyl-7-oxabicyclo[4.1.0]heptane-3-carbonyl]-5-hydroxyphenoxy}-3,4,5-trihydroxyoxane-2-carboxylic acid
2-[3-(2,4-dihydroxybenzoyl)-4-(2,4-dihydroxyphenyl)-6-methyl-7-oxabicyclo[4.1.0]heptan-2-yl]-5-[(E)-2-(2,4-dihydroxyphenyl)ethenyl]benzene-1,3-diol = 6-{4-[4-(2,4-dihydroxybenzoyl)-5-{4-[(E)-2-(2,4-dihydroxyphenyl)ethenyl]-2,6-dihydroxyphenyl}-1-methyl-7-oxabicyclo[4.1.0]heptan-3-yl]-3-hydroxyphenoxy}-3,4,5-trihydroxyoxane-2-carboxylic acid
2-[3-(2,4-dihydroxybenzoyl)-4-(2,4-dihydroxyphenyl)-6-methyl-7-oxabicyclo[4.1.0]heptan-2-yl]-5-[(E)-2-(2,4-dihydroxyphenyl)ethenyl]benzene-1,3-diol = 6-{2-[4-(2,4-dihydroxybenzoyl)-5-{4-[(E)-2-(2,4-dihydroxyphenyl)ethenyl]-2,6-dihydroxyphenyl}-1-methyl-7-oxabicyclo[4.1.0]heptan-3-yl]-5-hydroxyphenoxy}-3,4,5-trihydroxyoxane-2-carboxylic acid
2-[3-(2,4-dihydroxybenzoyl)-4-(2,4-dihydroxyphenyl)-6-methyl-7-oxabicyclo[4.1.0]heptan-2-yl]-5-[(E)-2-(2,4-dihydroxyphenyl)ethenyl]benzene-1,3-diol = 2-amino-4-({1-[(carboxymethyl)-C-hydroxycarbonimidoyl]-2-{[4-(2,4-dihydroxybenzoyl)-5-(2,4-dihydroxyphenyl)-3-{4-[(E)-2-(2,4-dihydroxyphenyl)ethenyl]-2,6-dihydroxyphenyl}-2-hydroxy-1-methylcyclohexyl]sulfanyl}ethyl}-C-hydroxycarbonimidoyl)butanoic acid
2-[3-(2,4-dihydroxybenzoyl)-4-(2,4-dihydroxyphenyl)-6-methyl-7-oxabicyclo[4.1.0]heptan-2-yl]-5-[(E)-2-(2,4-dihydroxyphenyl)ethenyl]benzene-1,3-diol = 2-amino-4-({1-[(carboxymethyl)-C-hydroxycarbonimidoyl]-2-{[5-(2,4-dihydroxybenzoyl)-4-(2,4-dihydroxyphenyl)-6-{4-[(E)-2-(2,4-dihydroxyphenyl)ethenyl]-2,6-dihydroxyphenyl}-2-hydroxy-2-methylcyclohexyl]sulfanyl}ethyl}-C-hydroxycarbonimidoyl)butanoic acid
3-[6-(2,4-dihydroxybenzoyl)-5-(2,4-dihydroxyphenyl)-3-methylcyclohex-2-en-1-yl]-6-[(E)-2-(2,4-dihydroxyphenyl)ethenyl]benzene-1,2,4-triol = 6-{3-[6-(2,4-dihydroxybenzoyl)-5-(2,4-dihydroxyphenyl)-3-methylcyclohex-2-en-1-yl]-6-[(E)-2-(2,4-dihydroxyphenyl)ethenyl]-2,4-dihydroxyphenoxy}-3,4,5-trihydroxyoxane-2-carboxylic acid
3-[6-(2,4-dihydroxybenzoyl)-5-(2,4-dihydroxyphenyl)-3-methylcyclohex-2-en-1-yl]-6-[(E)-2-(2,4-dihydroxyphenyl)ethenyl]benzene-1,2,4-triol = 6-{2-[6-(2,4-dihydroxybenzoyl)-5-(2,4-dihydroxyphenyl)-3-methylcyclohex-2-en-1-yl]-5-[(E)-2-(2,4-dihydroxyphenyl)ethenyl]-3,6-dihydroxyphenoxy}-3,4,5-trihydroxyoxane-2-carboxylic acid
3-[6-(2,4-dihydroxybenzoyl)-5-(2,4-dihydroxyphenyl)-3-methylcyclohex-2-en-1-yl]-6-[(E)-2-(2,4-dihydroxyphenyl)ethenyl]benzene-1,2,4-triol = 6-{4-[(E)-2-{4-[6-(2,4-dihydroxybenzoyl)-5-(2,4-dihydroxyphenyl)-3-methylcyclohex-2-en-1-yl]-2,3,5-trihydroxyphenyl}ethenyl]-3-hydroxyphenoxy}-3,4,5-trihydroxyoxane-2-carboxylic acid
3-[6-(2,4-dihydroxybenzoyl)-5-(2,4-dihydroxyphenyl)-3-methylcyclohex-2-en-1-yl]-6-[(E)-2-(2,4-dihydroxyphenyl)ethenyl]benzene-1,2,4-triol = 6-{2-[(E)-2-{4-[6-(2,4-dihydroxybenzoyl)-5-(2,4-dihydroxyphenyl)-3-methylcyclohex-2-en-1-yl]-2,3,5-trihydroxyphenyl}ethenyl]-5-hydroxyphenoxy}-3,4,5-trihydroxyoxane-2-carboxylic acid
3-[6-(2,4-dihydroxybenzoyl)-5-(2,4-dihydroxyphenyl)-3-methylcyclohex-2-en-1-yl]-6-[(E)-2-(2,4-dihydroxyphenyl)ethenyl]benzene-1,2,4-triol = 6-{2-[6-(2,4-dihydroxybenzoyl)-5-(2,4-dihydroxyphenyl)-3-methylcyclohex-2-en-1-yl]-5-[(E)-2-(2,4-dihydroxyphenyl)ethenyl]-3,4-dihydroxyphenoxy}-3,4,5-trihydroxyoxane-2-carboxylic acid
3-[6-(2,4-dihydroxybenzoyl)-5-(2,4-dihydroxyphenyl)-3-methylcyclohex-2-en-1-yl]-6-[(E)-2-(2,4-dihydroxyphenyl)ethenyl]benzene-1,2,4-triol = 6-{4-[6-(2,4-dihydroxyphenyl)-2-{4-[(E)-2-(2,4-dihydroxyphenyl)ethenyl]-2,3,6-trihydroxyphenyl}-4-methylcyclohex-3-ene-1-carbonyl]-3-hydroxyphenoxy}-3,4,5-trihydroxyoxane-2-carboxylic acid
3-[6-(2,4-dihydroxybenzoyl)-5-(2,4-dihydroxyphenyl)-3-methylcyclohex-2-en-1-yl]-6-[(E)-2-(2,4-dihydroxyphenyl)ethenyl]benzene-1,2,4-triol = 6-{2-[6-(2,4-dihydroxyphenyl)-2-{4-[(E)-2-(2,4-dihydroxyphenyl)ethenyl]-2,3,6-trihydroxyphenyl}-4-methylcyclohex-3-ene-1-carbonyl]-5-hydroxyphenoxy}-3,4,5-trihydroxyoxane-2-carboxylic acid
3-[6-(2,4-dihydroxybenzoyl)-5-(2,4-dihydroxyphenyl)-3-methylcyclohex-2-en-1-yl]-6-[(E)-2-(2,4-dihydroxyphenyl)ethenyl]benzene-1,2,4-triol = 6-{4-[6-(2,4-dihydroxybenzoyl)-5-{4-[(E)-2-(2,4-dihydroxyphenyl)ethenyl]-2,3,6-trihydroxyphenyl}-3-methylcyclohex-3-en-1-yl]-3-hydroxyphenoxy}-3,4,5-trihydroxyoxane-2-carboxylic acid
3-[6-(2,4-dihydroxybenzoyl)-5-(2,4-dihydroxyphenyl)-3-methylcyclohex-2-en-1-yl]-6-[(E)-2-(2,4-dihydroxyphenyl)ethenyl]benzene-1,2,4-triol = 6-{2-[6-(2,4-dihydroxybenzoyl)-5-{4-[(E)-2-(2,4-dihydroxyphenyl)ethenyl]-2,3,6-trihydroxyphenyl}-3-methylcyclohex-3-en-1-yl]-5-hydroxyphenoxy}-3,4,5-trihydroxyoxane-2-carboxylic acid
3-[6-(2,4-dihydroxybenzoyl)-5-(2,4-dihydroxyphenyl)-3-methylcyclohex-2-en-1-yl]-6-[(E)-2-(2,4-dihydroxyphenyl)ethenyl]benzene-1,2,4-triol = 2-[6-(2,4-dihydroxybenzoyl)-5-(2,4-dihydroxyphenyl)-3-methylcyclohex-2-en-1-yl]-5-[(E)-2-(2,4-dihydroxyphenyl)ethenyl]-4-methoxybenzene-1,3-diol